Drug: Difethiarol (JAN)
KEGG drug D09807
Also called: Difethialone

[Properties]
  Formula: C31H23BrO2S
  Exact mass: 538.0602
  Mol weight: 539.48

[Efficacy]
  Anticoagulant, Rodenticide

[Class]
  Blood modifier agent
  DG01950  Antithrombotic agent
  DG01708  Coumarin anticoagulant
  DG01759  Dicumarol type coumarin derivative

[Classification]
  Drug groups > Blood modifier agent > DG01950  Antithrombotic agent > DG01708  Coumarin anticoagulant > DG01759  Dicumarol type coumarin derivative

[Comment]
  Same as: C18695

[Cross-references]
  CAS: 104653-34-1
  PubChem: 124490547
  LigandBox: D09807
